2-Oxocarboxylic acid metabolism in Corynebacterium striatum
Subsystem of iCstr1197FB23 (BioModels MODEL2304270003), a genome-scale metabolic model of Corynebacterium striatum. It holds 28 reactions and 27 genes.

reaction | equation | compartment | EC | gene rule | PMID
ACODA: Acetylornithine deacetylase | N2-Acetyl-L-ornithine + H2O → Acetate + L-Ornithine | default | 3.5.1.14, 3.5.1.16 | I6J27_12320 or I6J27_13345 or I6J27_06440 | -
ORNTAC: Ornithine transacetylase | N2-Acetyl-L-ornithine + L-Glutamate ⇌ N-Acetyl-L-glutamate + L-Ornithine | default | 2.3.1.35 | I6J27_09125 | -
ACGK: Acetylglutamate kinase | N-Acetyl-L-glutamate + ATP → N-Acetyl-L-glutamyl 5-phosphate + ADP | default | 2.7.2.8 | I6J27_09130 | -
AGPR: N-acetyl-g-glutamyl-phosphate reductase | N-Acetyl-L-glutamate 5-semialdehyde + Nicotinamide adenine dinucleotide phosphate + Phosphate ⇌ N-Acetyl-L-glutamyl 5-phosphate + H+ + Nicotinamide adenine dinucleotide phosphate - reduced | default | 1.2.1.38 | I6J27_09120 | -
ASAD: Aspartate-semialdehyde dehydrogenase | L-Aspartate 4-semialdehyde + Nicotinamide adenine dinucleotide phosphate + Phosphate ⇌ 4-Phospho-L-aspartate + H+ + Nicotinamide adenine dinucleotide phosphate - reduced | default | 1.2.1.11 | I6J27_02050 | -
ASPK: Aspartate kinase | L-Aspartate + ATP ⇌ 4-Phospho-L-aspartate + ADP | default | 2.7.2.4 | I6J27_02055 | -
DHAD1: Dihydroxy-acid dehydratase (2,3-dihydroxy-3-methylbutanoate) | (R)-2,3-Dihydroxy-3-methylbutanoate → 3-Methyl-2-oxobutanoate + H2O | default | 4.2.1.9 | I6J27_10385 | -
IPPS: 2-isopropylmalate synthase | 3-Methyl-2-oxobutanoate + Acetyl-CoA + H2O → 3-Carboxy-3-hydroxy-4-methylpentanoate + Coenzyme A + H+ | default | 2.3.3.13 | I6J27_02070 | -
IPPMIb: 2-isopropylmalate hydratase | 2-Isopropylmaleate + H2O ⇌ 3-Carboxy-3-hydroxy-4-methylpentanoate | default | 4.2.1.33 | I6J27_10080 and I6J27_10085 | -
VALTA: Valine transaminase | 2-Oxoglutarate + L-Valine ⇌ 3-Methyl-2-oxobutanoate + L-Glutamate | default | 2.6.1.42, 2.6.1.6 | I6J27_07170 | -
AATA: 2 aminoadipate transaminase | 2 Oxoadipate + L-Glutamate ⇌ L 2 Aminoadipate + 2-Oxoglutarate | default | 2.6.1.39 | I6J27_02120 | -
ACOTA: Acetylornithine transaminase | N2-Acetyl-L-ornithine + 2-Oxoglutarate ⇌ N-Acetyl-L-glutamate 5-semialdehyde + L-Glutamate | default | 2.6.1.11 | I6J27_09135 | -
ACGS: N-acetylglutamate synthase | Acetyl-CoA + L-Glutamate → N-Acetyl-L-glutamate + Coenzyme A + H+ | default | 2.3.1.1 | - | -
ALATA_L: L-alanine transaminase | 2-Oxoglutarate + L-Alanine ⇌ L-Glutamate + Pyruvate | default | 2.6.1.2 | I6J27_11120 or I6J27_04475 | -
ASPTA: Aspartate transaminase | 2-Oxoglutarate + L-Aspartate ⇌ L-Glutamate + Oxaloacetate | default | 2.6.1.1 | I6J27_12850 or I6J27_04475 | -
ILETA: Isoleucine transaminase | 2-Oxoglutarate + L-Isoleucine ⇌ (S)-3-Methyl-2-oxopentanoate + L-Glutamate | default | 2.6.1.42 | I6J27_07170 | -
LEUTA: Leucine transaminase | 2-Oxoglutarate + L-Leucine ⇌ 4-Methyl-2-oxopentanoate + L-Glutamate | default | 2.6.1.42, 2.6.1.6, 2.6.1.67 | I6J27_07170 | -
PHETA1: Phenylalanine transaminase | 2-Oxoglutarate + L-Phenylalanine ⇌ L-Glutamate + Phenylpyruvate | default | 2.6.1.1, 2.6.1.5, 2.6.1.57, 2.6.1.9 | I6J27_12850 or I6J27_13525 or I6J27_04475 | -
TYRTA: Tyrosine transaminase | 2-Oxoglutarate + L-Tyrosine ⇌ 3-(4-Hydroxyphenyl)pyruvate + L-Glutamate | default | 2.6.1.1, 2.6.1.5, 2.6.1.57, 2.6.1.9 | I6J27_12850 or I6J27_13525 or I6J27_04475 | -
CS: Citrate synthase | Acetyl-CoA + H2O + Oxaloacetate → Citrate + Coenzyme A + H+ | default | 2.3.3.1, 2.3.3.16, 2.3.3.3 | I6J27_12170 | -
ACONT: Aconitate hydratase | Citrate ⇌ Isocitrate | default | 4.2.1.3 | I6J27_09695 | -
ICDHyr: Isocitrate dehydrogenase (NADP) | Isocitrate + Nicotinamide adenine dinucleotide phosphate ⇌ 2-Oxoglutarate + CO2 + Nicotinamide adenine dinucleotide phosphate - reduced | default | 1.1.1.42 | I6J27_13485 or I6J27_13450 | -
ACHBS: 2-aceto-2-hydroxybutanoate synthase | 2-Oxobutanoate + H+ + Pyruvate → (S)-2-Aceto-2-hydroxybutanoate + CO2 | default | 2.2.1.6 | I6J27_10370 or I6J27_10375 or I6J27_12730 | -
ACLS: Acetolactate synthase | H+ + 2 Pyruvate → (S)-2-Acetolactate + CO2 | default | 2.2.1.6 | I6J27_12730 or (I6J27_10370 and I6J27_10375) | -
DHAD2: Dihydroxy-acid dehydratase (2,3-dihydroxy-3-methylpentanoate) | (R)-2,3-Dihydroxy-3-methylpentanoate → (S)-3-Methyl-2-oxopentanoate + H2O | default | 4.2.1.9 | I6J27_10385 | -
IPMD: 3-isopropylmalate dehydrogenase | 3-Carboxy-2-hydroxy-4-methylpentanoate + Nicotinamide adenine dinucleotide → 3-Carboxy-4-methyl-2-oxopentanoate + H+ + Nicotinamide adenine dinucleotide - reduced | default | 1.1.1.85 | I6J27_10270 | -
OMCDC: 2-Oxo-4-methyl-3-carboxypentanoate decarboxylation | 3-Carboxy-4-methyl-2-oxopentanoate + H+ → 4-Methyl-2-oxopentanoate + CO2 | default | 1.1.1.85 | none (spontaneous) | -
IPPMIa: 3-isopropylmalate dehydratase | 3-Carboxy-2-hydroxy-4-methylpentanoate ⇌ 2-Isopropylmaleate + H2O | default | 4.2.1.33 | I6J27_10080 and I6J27_10085 | -

Genes: I6J27_02120, I6J27_09130, I6J27_10370, I6J27_10375, I6J27_12730, I6J27_12320, I6J27_13345, I6J27_06440, I6J27_09695, I6J27_09135, I6J27_09120, I6J27_11120, I6J27_04475, I6J27_02050, I6J27_02055, I6J27_12850, I6J27_12170, I6J27_10385, I6J27_13485, I6J27_13450, I6J27_07170, I6J27_10270, I6J27_10080, I6J27_10085, I6J27_02070, I6J27_09125, I6J27_13525